Secondary Metabolites: Threonine Biosynthesis from Aspartate (SMP0000992, PW000976)

Organism: Escherichia coli
Category: Metabolite Pathway / Metabolic

Summary:
The biosynthesis of threonine starts with L-aspartic acid being phosphorylated by an ATP driven Aspartate kinase resulting in an a release of an ADP and an L-aspartyl-4-phosphate. This compound interacts with a hydrogen ion through an NADPH driven aspartate semialdehyde dehydrogenase resulting in the release of a phosphate, an NADP and a L-aspartate-semialdehyde.The latter compound interacts with a hydrogen ion through a NADPH driven aspartate kinase / homoserine dehydrogenase resulting in the release of an NADP and a L-homoserine. L-homoserine is phosphorylated through an ATP driven homoserine kinase resulting in the release of an ADP, a hydrogen ion and a O-phosphohomoserine. The latter compound then interacts with a water molecule threonine synthase resulting in the release of a phosphate and an L-threonine.

Steps:
1. L-Aspartic acid + Adenosine triphosphate => Adenosine diphosphate + L-Aspartyl-4-phosphate; catalysed by Aspartate kinase (lysC); EC 2.7.2.4
2. Hydrogen Ion + L-Aspartyl-4-phosphate + NADPH => NADP + L-Aspartate-semialdehyde + Phosphate; catalysed by aspartate semialdehyde dehydrogenase (asd)
3. L-Aspartate-semialdehyde + Pyruvic acid <=> 2 Water + L-2,3-Dihydrodipicolinate; catalysed by 4-hydroxy-tetrahydrodipicolinate synthase (dapA)
4. L-Aspartate-semialdehyde + Hydrogen Ion + NADPH => L-Homoserine + NADP; catalysed by aspartate kinase / homoserine dehydrogenase (thrA, metL); EC 2.7.2.4
5. L-Homoserine + Adenosine triphosphate => Adenosine diphosphate + Hydrogen Ion + O-Phosphohomoserine; catalysed by homoserine kinase (thrB); EC 2.7.1.39
6. Water + O-Phosphohomoserine => L-Threonine + Phosphate; catalysed by Threonine synthase (thrC); EC 4.2.3.1

Linked pathways:
Propanoate Metabolism (SMP0000957) via L-Threonine; Aspartate Metabolism (SMP0000809) via L-Aspartic acid

Proteins:
Bifunctional aspartokinase/homoserine dehydrogenase 2 (metL, P00562); Bifunctional aspartokinase/homoserine dehydrogenase 1 (thrA, P00561); Homoserine kinase (thrB, P00547); Lysine-sensitive aspartokinase 3 (lysC, P08660); Dihydrodipicolinate synthase (dapA, P0A6L2); Threonine synthase (thrC, P00934); Aspartate-semialdehyde dehydrogenase (asd, P0A9Q9)

Metabolites:
Adenosine diphosphate; Adenosine triphosphate; Hydrogen Ion; L-2,3-Dihydrodipicolinate; L-Aspartate-semialdehyde; L-Aspartic acid; L-Aspartyl-4-phosphate; L-Homoserine; L-Threonine; NADP; NADPH; O-Phosphohomoserine; Phosphate; Pyruvic acid; Water

References:
PMID 11368768, PMID 13129211, PMID 6150934, PMID 20688145, PMID 3003049, PMID 6312411, PMID 8265357, PMID 6143662, PMID 9278503, PMID 16738553, PMID 6298218, PMID 8346018, PMID 7003595, PMID 390305, PMID 6259626, PMID 1630901, PMID 7610040, PMID 6316258, PMID 3514578, PMID 9205837, PMID 9011040